Reaction: L-aspartate (MNXM1364497) + N-acetylanthranilate (MNXM1939) = Peganine (MNXM7625)
Not balanced or not checked.
Compounds:
- L-aspartate (MNXM1364497; chebi:29991), C4H6NO4, charge -1, SMILES [NH3+][C@@H](CC(=O)[O-])C(=O)[O-]
- N-acetylanthranilate (MNXM1939; chebi:16803), C9H8NO3, charge -1, SMILES CC(=O)NC1=CC=CC=C1C(=O)[O-]
- Peganine (MNXM7625; chebi:7949), C11H12N2O, charge 0, SMILES O[C@@H]1CCN2CC3=CC=CC=C3N=C12

The same reaction in each source database:
- KEGG: N-Acetylanthranilate + L-Aspartate <=> Peganine
- ModelSEED: L-Aspartate + N-Acetylanthranilate = Vasicine

Names: R08478

Source identifiers: KEGG R08478, ModelSEED rxn12123
MetaNetX MNXR112023
